Pathway: tricarboxylic acid cycle
Organism: Bordetella petrii (strain ATCC BAA-461 / DSM 12804 / CCUG 43448 / CIP 107267 / Se-1111R)

Class: Carbohydrate metabolism

Sub-pathway: succinate from succinyl-CoA (ligase route)
Step 1 of 1: Succinate--CoA ligase [ADP-forming] subunit beta, gene sucC (Bpet2061), UniProt A9IKE3, EC 6.2.1.5
  succinyl-CoA + ADP + phosphate => succinate + ATP + CoA [RHEA:17661]
  succinyl-CoA + GDP + phosphate => GTP + succinate + CoA [RHEA:22120]
  Cofactors: Mg(2+)
  Function: Succinyl-CoA synthetase functions in the citric acid cycle (TCA), coupling the hydrolysis of succinyl-CoA to the synthesis of either ATP or GTP and thus represents the only step of substrate-level phosphorylation in the TCA. The beta subunit provides nucleotide specificity of the enzyme and binds the substrate succinate, while the binding sites for coenzyme A and phosphate are found in the alpha subunit.
  Evidence for the pathway: by sequence model
